L-asparagine biosynthesis in Shigella dysenteriae serotype 1 (strain Sd197)

Class: Amino-acid biosynthesis

Sub-pathway: L-asparagine from L-aspartate (ammonia route)
Step 1 of 1: Aspartate--ammonia ligase, gene asnA (SDY_4004), UniProt Q329T3, EC 6.3.1.1
  L-aspartate + NH4(+) + ATP = L-asparagine + AMP + diphosphate + H(+) [RHEA:11372]
  Location: Cytoplasm
  Evidence for the pathway: by sequence model
